MNXR203889: reaction in the MetaNetX namespace

Reaction: 2-deoxy-alpha-D-ribose 1-phosphate (MNXM1108138) + H2O (WATER) = Deoxyribose (MNXM731179) + phosphate (MNXM9)
Mass and charge balanced.
Compounds:
- 2-deoxy-alpha-D-ribose 1-phosphate (MNXM1108138; chebi:57259), C5H9O7P, charge -2, SMILES O=P([O-])([O-])O[C@@H]1C[C@H](O)[C@@H](CO)O1
- H2O (WATER; mnx:WATER), H2O, charge 0, SMILES [H]O[H]
- Deoxyribose (MNXM731179; hmdb:HMDB0003224), C5H10O4, charge 0, SMILES OC[C@@H]1O[C@H](O)C[C@H]1O
- phosphate (MNXM9; chebi:43474), HO4P, charge -2, SMILES [H]OP(=O)([O-])[O-]

The same reaction in each source database:
- VMH 2DR1PP: Water + 2-Deoxy-D-ribose 1-phosphate => hydrogenphosphate + 2-deoxy-D-ribose
